tlx2 (ZFIN:ZDB-GENE-020208-1)
Organism: Danio rerio
Type: Gene Ontology causal activity model

Annotated activities:
- tlx2 acts causally upstream of or within inner ear development [mutant phenotype: PMID 25568117]